Pathway figure: HIGH expression of OSM and IL-6 are associated with decreased breast cancer survival: synergistic induction of IL-6 secretion by OSM and IL-1B
Paper: HIGH expression of OSM and IL-6 are associated with decreased breast cancer survival: synergistic induction of IL-6 secretion by OSM and IL-1β. Ken Tawara, et al. Oncotarget. 2019 Mar 12;10(21):2068-2085. PMC6459341, F7
Possible Homo sapiens genes, matched automatically to the figure's text: IL1B, OSM, STAT3, IL6, IL1R1

Caption: OSM signals through the STAT3 pathway and leads to IL-6 induction in ER− cells, while IL-1β induces IL-6 through the p65 pathway. In ER+ cells, ER may be interacting with STAT3 to suppress IL-6 production. There may also be some crosstalk-like interaction between STAT3 and p65, however the exact nature of this interaction is not known [, ].
